Mahuannin D
KEGG compound C10234
Also called: ent-Apigeniflavan-(2alpha->7,4alpha->8)-epiafzelechin

## Properties
Formula: C30H24O9
Exact mass: 528.1420
Mol weight: 528.50

## Classification
Lipids > PK  Polyketides > PK12 Flavonoids > PK1203 Proanthocyanidins
Phytochemical compounds > Flavonoids > Complex flavonoids > Proanthocyanidins

## Cross-references
CAS: 88010-42-8
PubChem: 12420
LIPIDMAPS: LMPK12030014
KNApSAcK: C00002930
NIKKAJI: J2.772.067F
